Regulon: prpR regulon
Species: Escherichia coli K-12 MG1655
Database: CoryneRegNet 7
Regulator gene: b0330, DNA-binding transcriptional dual regulator PrpR

Activated targets (4):
Operon starting at b0331
  - prpC (b0333), 2-methylcitrate synthase: experimental (RegulonDB)
  - prpE (b0335), propionyl-CoA synthetase: experimental (RegulonDB)
  - prpD (b0334), 2-methylcitrate dehydratase: experimental (RegulonDB)
  - prpB (b0331), 2-methylisocitrate lyase: site GTTTCATAATTGTTGCAATGAAAC and ATTGCCTGAAACGTTAACTGAAAC, experimental (RegulonDB)

Repressed targets (1):
- prpR (b0330), DNA-binding transcriptional dual regulator PrpR: site GTTTCATTGCAACAATTATGAAAC and GTTTCAGTTAACGTTTCAGGCAAT, experimental (RegulonDB)
